Ribulose-phosphate 3-epimerase (RPE1, UniProt P46969)

Organism: Saccharomyces cerevisiae S288C
EC: 5.1.3.1

Function:
Catalyzes the reversible epimerization of D-ribulose 5-phosphate to D-xylulose 5-phosphate (By similarity). Involved in the protective response to oxidative stress.

Reactions catalysed:
Xylulose 5-phosphate =>  L-ribulose 5-phosphate
Xylulose 5-phosphate => D-Ribulose 5-phosphate
Xylulose 5-phosphate <=> D-Ribulose 5-phosphate